AGTPBP1: pathway-derived functional interactions
Reactome functional interaction network. Organism: Homo sapiens.

- AGTPBP1 is acted on by [expression control] STAT3.